Organism: Arabidopsis thaliana

Receptors in cell-cell communication lists:
AMT1;3: listed by PlantPhoneDB; from BIOGRID
ICR1 (Interactor of constitutive active ROPs 1): listed by PlantPhoneDB; from STRING
PIP1B: listed by PlantPhoneDB; from BIOGRID
PIP2A: listed by PlantPhoneDB; from BIOGRID

Ligand: SEC8
Protein name: Exocyst complex component SEC8